Organism: Polynucleobacter asymbioticus (strain DSM 18221 / CIP 109841 / QLW-P1DMWA-1) (Polynucleobacter necessarius subsp. asymbioticus)

Member: 3-deoxy-manno-octulosonate cytidylyltransferase, gene kdsB (Pnuc_0282), UniProt A4SVI9, EC 2.7.7.38
  3-deoxy-alpha-D-manno-oct-2-ulosonate + CTP = CMP-3-deoxy-beta-D-manno-octulosonate + diphosphate [RHEA:23448]
  Location: Cytoplasm
  Evidence for the pathway: by sequence model

Pathway: lipopolysaccharide biosynthesis (bacterial outer membrane biogenesis) in Polynucleobacter asymbioticus (strain DSM 18221 / CIP 109841 / QLW-P1DMWA-1) (Polynucleobacter necessarius subsp. asymbioticus).
